ACBP6, acyl-CoA-binding protein 6 (Arabidopsis thaliana)
========================================================

Lipid-related gene in the LIPID MAPS Proteome Database (LMP009780). Gene ID 840069. UniProt P57752.

Synonyms: ACBP; ACBP6; ACYL-COA-BINDING PROTEIN; acyl-CoA-binding protein 6; F5M6.27; F5M6_27
Alternate names: acyl-CoA-binding protein 6
Summary: Acyl-CoA-binding protein. Bind acyl-CoA esters and protect acyl-CoAs from degradation by microsomal acyl-hydrolases.
Disruption Phenotype: Enhanced sensitivity to freezing stress. {ECO:0000269 PubMed:18621979}.
Function: Binds medium- and long-chain acyl-CoA esters with very high affinity. May function as an intracellular carrier of acyl- CoA esters. Confers resistance to cold and freezing. Interacts with phosphatidylcholine and derivatives, but not phosphatidic acid and lysophosphatidylcholine. May be involved in phospholipid metabolism. {ECO:0000269 PubMed:18621979, ECO:0000269 PubMed:8660683}.
Induction: Up-regulated in constant darkness and down-regulated in the light. Induced by cold (at protein level). {ECO:0000269 PubMed:18621979}.
Similarity: Belongs to the ACBP family. {ECO:0000305}.
Similarity: Contains 1 ACB (acyl-CoA-binding) domain. {ECO:0000255 PROSITE-ProRule:PRU00573}.
Subcellular Location: Cytoplasm {ECO:0000269 PubMed:18621979}.
Tissue Specificity: Mostly expressed in seeds, stems, and siliques, and, to a lower extent, in leaves, flowers, and roots (at protein level). {ECO:0000269 PubMed:18621979, ECO:0000269 PubMed:8660683}.
GO function: fatty-acyl-CoA binding (IDA); phosphatidylcholine binding (IDA)
GO process: lipid transport (IDA); response to absence of light (TAS); response to cold (IEP); response to freezing (IMP)
GO component: cytosol (IDA); plasma membrane (IDA)
Domains: Acyl-CoA-binding protein, ACBP; FERM/acyl-CoA-binding protein, 3-helical bundle